Organism: Homo sapiens

Ligands in cell-cell communication lists:
PTN (Pleiotrophin): listed by Baccin 2019 (via LIANA), CellChatDB (via LIANA), CellChatDB v2, CellTalkDB, Cellinker (via LIANA), ConnectomeDB2025, EMBRACE (via LIANA), LIANA consensus, LRdb, NicheNet v1, NicheNet v2, OmniPath ligrecextra, Ramilowski 2015, connectomeDB2020, iTALK; PTN signalling; secreted signaling; secreted ligand; inferred from the human pair; literature supported; predicted; stimulation; PMID 28356350, 25620911, 26198319, 32196115, 8175719, 11461706, 16713569
AGRP (Agouti-related protein): listed by Baccin 2019 (via LIANA), CellTalkDB, Cellinker (via LIANA), ConnectomeDB2025, EMBRACE (via LIANA), LIANA consensus, LRdb, NicheNet v1, NicheNet v2, OmniPath ligrecextra, Ramilowski 2015, connectomeDB2020, iTALK; secreted ligand; inferred from the human pair; literature supported; predicted; PMID 11461706
FGF2 (Fibroblast growth factor 2): listed by Baccin 2019 (via LIANA), CellTalkDB, Cellinker (via LIANA), ConnectomeDB2025, EMBRACE (via LIANA), LIANA consensus, LRdb, NicheNet v1, NicheNet v2, OmniPath ligrecextra, Ramilowski 2015, connectomeDB2020, iTALK; secreted ligand; inferred from the human pair; literature supported; predicted; growth factor; PMID 16982797, 8344959
COL5A1 (Collagen alpha-1(V) chain): listed by Baccin 2019 (via LIANA), CellTalkDB, Cellinker (via LIANA), ConnectomeDB2025, EMBRACE (via LIANA), LIANA consensus, LRdb, NicheNet v2, OmniPath ligrecextra, Ramilowski 2015, connectomeDB2020, iTALK; secreted ligand; inferred from the human pair; literature supported; stimulation; PMID 26198319, 32196115, 11751872
MDK (Midkine): listed by Baccin 2019 (via LIANA), CellTalkDB, ConnectomeDB2025, EMBRACE (via LIANA), LIANA consensus, LRdb, NicheNet v1, NicheNet v2, OmniPath ligrecextra, Ramilowski 2015, connectomeDB2020, iTALK; secreted ligand; inferred from the human pair; literature supported; predicted; PMID 9089390, 16713569
COL5A3 (Collagen alpha-3(V) chain): listed by Cellinker (via LIANA), ConnectomeDB2025, HPMR (via LIANA), LIANA consensus, LRdb, NicheNet v1, NicheNet v2, OmniPath ligrecextra, Ramilowski 2015, connectomeDB2020, iTALK; secreted ligand; inferred from the human pair; literature supported; stimulation; PMID 11751872
NCAN (Neurocan core protein): listed by CellTalkDB, EMBRACE (via LIANA), LIANA consensus, LRdb, NicheNet v2, OmniPath ligrecextra, Ramilowski 2015, iTALK; putative; PMID 32196115
PSPN (Persephin): listed by CellTalkDB, EMBRACE (via LIANA), LIANA consensus, LRdb, NicheNet v2, OmniPath ligrecextra, Ramilowski 2015, iTALK; putative; PMID 32196115
ANGPTL4 (Angiopoietin-related protein 4): listed by CellChatDB (via LIANA), CellChatDB v2, Cellinker (via LIANA), ConnectomeDB2025, LIANA consensus, NicheNet v2; ANGPTL signalling; secreted signaling; inferred from the human pair; PMID 29017031
CXCL8 (Interleukin-8): listed by CellTalkDB, LIANA consensus, OmniPath ligrecextra; PMID 32196115
IL8: listed by LRdb, Ramilowski 2015, iTALK; putative; cytokine
APOB (Apolipoprotein B-100): listed by NicheNet v1; predicted
APOE (Apolipoprotein E): listed by NicheNet v1; predicted
ARTN (Artemin): listed by ConnectomeDB2025; PMID 21200028
GDNF (Glial cell line-derived neurotrophic factor): listed by ConnectomeDB2025; PMID 21200028
NRTN (Neurturin): listed by ConnectomeDB2025; PMID 21200028
TNC (Tenascin): listed by NicheNet v1; predicted

Receptor: SDC3
Protein name: Syndecan-3